HGF/MET signaling pathway
MET deregulation in breast cancer. Gabriele Minuti, et al. Ann Transl Med. 2015 Aug;3(13):181. PMC4543340, F1

HGF/MET signaling pathway. MET, mesenchymal-epithelial transition factor; HGF, hepatocyte growth factor.

Automatic matches of the figure's words to Homo sapiens gene names (unchecked): HGF, GAB1, GAB2
